Organism: Homo sapiens
Source: CollecTRI2
Regulator class: DNA-binding transcription factor
Content: signed links from curated resources and from text mining of abstracts (ExTRI2); counts in brackets are statements of an increase or a decrease

Activated targets (5):
- CA9 (carbonic anhydrase 9): ExTRI2; PMID 37257772
- EGFR-AS1 (EGFR antisense RNA 1): ExTRI2; PMID 37257772
- HIF1A (hypoxia inducible factor 1 subunit alpha): ExTRI2; PMID 36341521
- MDM2 (MDM2 proto-oncogene): ExTRI2, TRRUST (2 up, 0 down); PMID 19380588
- PDK4 (pyruvate dehydrogenase kinase 4): ExTRI2 (3 up, 1 down); PMID 25609694, 30177388

Repressed targets (4):
- TP53 (tumor protein p53): ExTRI2, TRRUST, GEREDB (0 up, 4 down); PMID 19380588, 33301849
- ARF1 (ARF GTPase 1): TRRUST; PMID 19380588
- CDKN1A (cyclin dependent kinase inhibitor 1A): ExTRI2, TRRUST, GOA (0 up, 7 down); PMID 19380588, 30177388, 33301849, 24607898
- RELA (RELA proto-oncogene, NF-kB subunit): ExTRI2 (0 up, 3 down); PMID 25609694

Targets with no sign in the literature, given a positive sign by the database's default rules (2):
- GALNT10 (polypeptide N-acetylgalactosaminyltransferase 10): ExTRI2; PMID 34111434
- TRIM58 (tripartite motif containing 58): ExTRI2; PMID 34222000

Regulator: ZBTB2 (zinc finger and BTB domain containing 2)
